EC 2.4.1.221: peptide-O-fucosyltransferase

Reaction catalysed:
- L-seryl-[protein] + GDP-beta-L-fucose = 3-O-(alpha-L-fucosyl)-L-seryl-[protein] + GDP + H(+)
- L-threonyl-[protein] + GDP-beta-L-fucose = 3-O-(alpha-L-fucosyl)-L-threonyl-[protein] + GDP + H(+)
Other names: GDP-fucose protein O-fucosyltransferase
Comments:
- The enzyme, found in animals and plants, is involved in the biosynthesis of O-fucosylated proteins.
- In EGF domains, the attachment of fucose to serine or threonine occurs within the sequence Cys-Xaa-Xaa-Gly-Gly-Ser/Thr-Cys.
- The POFUT3 and POFUT4 proteins modify EMI domains.
Class: Transferases (EC 2.-.-.-) > Glycosyltransferases (EC 2.4.-.-) > Hexosyltransferases (EC 2.4.1.-)
Rhea reactions: L-seryl-[protein] + GDP-beta-L-fucose = 3-O-(alpha-L-fucosyl)-L-seryl-[protein] + GDP + H(+) (RHEA:63644); L-threonyl-[protein] + GDP-beta-L-fucose = 3-O-(alpha-L-fucosyl)-L-threonyl-[protein] + GDP + H(+) (RHEA:70491); L-seryl-[EGF-like domain protein] + GDP-beta-L-fucose = 3-O-(alpha-L-fucosyl)-L-seryl-[EGF-like domain protein] + GDP + H(+) (RHEA:70535); L-threonyl-[EGF-like domain protein] + GDP-beta-L-fucose = 3-O-(alpha-L-fucosyl)-L-threonyl-[EGF-like domain protein] + GDP + H(+) (RHEA:70539)
Pathways recorded on its proteins:
- Protein modification; protein glycosylation (34)

Swiss-Prot proteins (34 in 20 organisms):
- Arabidopsis thaliana (Mouse-ear cress): SPY (Q96301)
- Bos taurus (Bovine): POFUT3 (Q6A198)
- Caenorhabditis elegans: pfut-1 (Q18014), pad-2 (Q8WR51)
- Canis lupus familiaris (Dog) (Canis familiaris): POFUT3 (Q5F2N4)
- Cricetulus griseus (Chinese hamster) (Cricetulus barabensis griseus): POFUT1 (P83337)
- Danio rerio (Zebrafish) (Brachydanio rerio): pofut3 (Q5F2N3), pofut4 (Q08C60)
- Drosophila melanogaster (Fruit fly): Ofut1 (Q9V6X7), Ofut2 (Q9W589)
- Gallus gallus (Chicken): POFUT3 (Q8AWB5), POFUT4 (Q8AWC7)
- Homo sapiens (Human): POFUT1 (Q9H488), POFUT2 (Q9Y2G5), POFUT3 (Q6P4F1), POFUT4 (Q495W5)
- Mus musculus (Mouse): Pofut1 (Q91ZW2), Pofut2 (Q8VHI3), Pofut3 (Q5F2L2), Pofut4 (Q8BHC9)
- Oryzias latipes (Japanese rice fish) (Japanese killifish): pofut4 (Q5F2N2)
- Pan troglodytes (Chimpanzee): POFUT1 (Q6EV69), POFUT2 (Q6EV56)
- Plasmodium berghei (strain Anka): POFUT2 (A0A509AKB8)
- Plasmodium falciparum (isolate NF54): POFUT2 (W7K6N5)
- Plasmodium vivax (strain Salvador I): POFUT2 (A5K6G1)
- Rattus norvegicus (Rat): Pofut1 (Q6EV70), Pofut3 (Q5F2L1), Pofut4 (Q68FV3)
- Takifugu rubripes (Japanese pufferfish) (Fugu rubripes): pofut4 (Q70AG8)
- Toxoplasma gondii (strain ATCC 50853 / GT1): POFUT2 (S7WCF5)
- Xenopus laevis (African clawed frog): pofut3 (Q6NTZ6)
- Xenopus tropicalis (Western clawed frog) (Silurana tropicalis): pofut3 (Q6A1G3), pofut4 (Q6A1G2)
